ADPGK (Homo sapiens): relations recorded in KEGG
Pathway Commons derived these pairs by rule from the database's reactions. Any PMIDs belong to those reactions, and may not test the pair.

ADPGK catalyses a step that follows the step catalysed by AACS; AARS2; ADPRM; AK3; CARNS1; CARS2; DARS1; ENPP1; ENTPD2; ENTPD3; FARSA; FHIT; GARS1; HARS2; IARS1; IARS2; KARS1; LARS2; MARS1; NARS1; NUDT12; NUDT2; NUDT5; NUDT9; PARS2.
ADPGK catalyses a step that follows the step catalysed by PDE10A; PDE11A; PDE1A; PDE1B; PDE1C; PDE2A; PDE3A; PDE3B; PDE4A; PDE4B; PDE4C; PDE4D; PDE5A; PDE6A; PDE6B; PDE6C; PDE6D; PDE6G; PDE6H; PDE7A; PDE7B; PDE8A; PDE8B; PDE9A; RARS1.
ADPGK catalyses a step that follows the step catalysed by RARS2; SARS1; SARS2; TARS2; VARS1; WARS2; YARS2.
ADPGK catalyses a step that precedes the step catalysed by CARNS1.